RbsR regulon
Burkholderia phymatum STM815, RegPrecise 3

Biological process: Ribose utilization
Effector: Ribose
Regulator family: LacI
Regulator locus tag: Bphy_1234
Regulog: RbsR - Burkholderia
Regulator type: Transcription factor
Regulation mode: repressor
Size: 5 genes in 1 operons
Method: comparative genomics reconstruction; positions are relative to the first gene's start codon

Regulated operons:
- rbsB-rbsA-rbsC-rbsR-rbsK. Site: GCTCGCAAACGTTTGCGCAC at -65 (score 6.6). Genes: rbsB (Bphy_1237): Ribose ABC transport system, periplasmic ribose-binding protein RbsB (TC 3.A.1.2.1); rbsA (Bphy_1236): Ribose ABC transport system, ATP-binding protein RbsA (TC 3.A.1.2.1); rbsC (Bphy_1235): Ribose ABC transport system, permease protein RbsC (TC 3.A.1.2.1); rbsR (Bphy_1234): Transcriptional repressor of ribose utilization, LacI family; rbsK (Bphy_1233): Ribokinase (EC 2.7.1.15).
